Organism: Polypterus senegalus (Senegal bichir)

Sub-pathway: (S)-lactate from pyruvate
Step 1 of 1: L-lactate dehydrogenase B chain, gene ldhb, UniProt Q1EG91, EC 1.1.1.27
  (S)-lactate + NAD(+) <=> pyruvate + NADH + H(+) [RHEA:23444]
  Location: Cytoplasm
  Evidence for the pathway: by similarity

Pathway: pyruvate fermentation to lactate (fermentation) in Polypterus senegalus (Senegal bichir).
